Curated chemical-gene interactions, Comparative Toxicogenomics Database
Organism: Rattus norvegicus

The compound results in increased activity of protein:
- Cat (PMID 34627991)

Effects on cell and tissue processes:
- the compound results in increased cellular response to DNA damage stimulus, in Liver (PMID 34627991)
- the compound results in increased glutathione peroxidase activity, in Plasma (PMID 34627991)
- the compound results in increased glutathione peroxidase activity, in Liver (PMID 34627991)
- the compound affects lipid catabolic process, in Plasma (PMID 34627991)
- the compound affects lipid catabolic process, in Liver (PMID 34627991)
- [the compound affects lipid catabolic process] which results in increased abundance of Thiobarbituric Acid Reactive Substances, in Plasma (PMID 34627991)
- [the compound affects lipid catabolic process] which results in increased abundance of Thiobarbituric Acid Reactive Substances, in Liver (PMID 34627991)
- the compound affects reactive oxygen species metabolic process, in Plasma (PMID 34627991)
- the compound affects reactive oxygen species metabolic process, in Liver (PMID 34627991)
- [the compound affects reactive oxygen species metabolic process] which results in increased abundance of Reactive Oxygen Species, in Plasma (PMID 34627991)
- [the compound affects reactive oxygen species metabolic process] which results in increased abundance of Reactive Oxygen Species, in Liver (PMID 34627991)

Compound: tembotrione (MeSH C585552)
